1,2-Diacyl-sn-glycerol (1-(11Z)-octadecenoyl,2-hexadecanoyl, 18:1(11Z)/16:0) (cpd30066) in ModelSEED biochemistry

Formed in:
- H2O + 1-(11Z)-octadecenoyl,2-hexadecanoyl-sn-glycerol 3-phosphate <=> Phosphate + 1,2-Diacyl-sn-glycerol (1-(11Z)-octadecenoyl,2-hexadecanoyl, 18:1(11Z)/16:0) (rxn35002)
Consumed in:
- ATP + 1,2-Diacyl-sn-glycerol (1-(11Z)-octadecenoyl,2-hexadecanoyl, 18:1(11Z)/16:0) <=> ADP + H+ + 1-(11Z)-octadecenoyl,2-hexadecanoyl-sn-glycerol 3-phosphate (rxn34883)
- UDP-6-sulfoquinovose + 1,2-Diacyl-sn-glycerol (1-(11Z)-octadecenoyl,2-hexadecanoyl, 18:1(11Z)/16:0) <=> UDP + H+ + Sulfoquinovosyldiacylglycerol (1-(11Z)-octadecenoyl,2-hexadecanoyl, 18:1(11Z)/16:0) (rxn35089)